Type: complex
Organism: Homo sapiens

Targets:
[this complex] up-regulates the activity of RAB6A as a guanine nucleotide exchange factor. PMID 23091056

Regulator: RIC1-RGP1 guanyl-nucleotide exchange factor complex
Identifier: SIGNOR-C737
Members: RIC1, RGP1